Compound: Oleanoglycotoxin-A
KEGG compound C08963

## Properties
- Formula: C48H78O18
- Exact mass: 942.5188
- Mol weight: 943.12

## Classification
- Phytochemical compounds > Terpenoids > Triterpenoids (C30) > Oleananes

## Cross-references
- CAS: 50657-29-9
- PubChem: 11155
- ChEBI: 7739
- KNApSAcK: C00003537
- J-GLOBAL: J65.667D
